Organism: Homo sapiens

Regulation collected from pathway and interaction resources:
- CSNK2A1 (Casein kinase II subunit alpha) activates [this gene product] [ELM, PhosphoSite, SIGNOR, Sparser, iPTMnet; PMID 25872870, 20553488, 34785775]
- TGFBR1 (TGF-beta receptor type-1) acts on [this gene product] [PhosphoSite, Sparser, iPTMnet; PMID 25872870]
- hsa-miR-542-3p targets the mRNA of [this gene product] [miRTarBase; PMID 28123857, 31939620]
- hsa-miR-28-5p targets the mRNA of [this gene product] [miRTarBase; PMID 20445018]
- hsa-miR-708* targets the mRNA of [this gene product] [miRTarBase; PMID 20445018]
- Phosphorylation at Ser16 by CSNK2A1 [PhosphoSite, SIGNOR, Sparser; PMID 25872870, 34785775]
- Phosphorylation at Ser18 by TGFBR1 [PhosphoSite, Sparser; PMID 25872870]
- Binding partners, no direction known: HIF1AN [BioGRID, HINT, InnateDB, IntAct; PMID 31299612, 26752685, 33961781, 24145445]; PARK7 [HINT, IntAct; PMID 26752685, 32814053]; SMAD9 [HPRD, SPIKE; PMID 15231748, 16189514]; TARDBP [HINT, IntAct; PMID 26752685, 32814053]; UBA1 [HINT, IntAct; PMID 26752685, 32814053]; UBA52 [DIP, HINT; PMID 22367539, 23201676, 23955022]; UBC [BioGRID, DIP, HINT, Lit-BM-17, SPIKE; PMID 19211026, 23955022, 34049206, 35210618, 22367539, 23201676, 11689694, 18954305, 19850743, 20622874, 22325355, 23287719, 23562397, 23827681, 24071738, 24361330, 25527291, 25590432, 25723849, 25752577, 25872870, 26752685, 26876099, 27066941, 27256865, 28190767, 29576527, 30718280, 32049508, 34642328, 36114200, 36822329, 17550899]; UBE2D1 [HINT, HuRI, IntAct, Lit-BM-17, SPIKE; PMID 22124327, 24403071, 26752685, 32049508, 33961781, 19549727, 32296183, 24071738]; UBE2D2 [HINT, HuRI, IntAct, Lit-BM-17, SPIKE; PMID 19615732, 22124327, 22325355, 23287719, 26752685, 30718280, 32049508, 33961781, 19549727, 32296183, 20725033, 26186194]; UBE2D3 [HINT, HuRI, IntAct, Lit-BM-17, SPIKE; PMID 22124327, 24403071, 26752685, 32049508, 19549727, 25416956, 32296183]; UBE2D4 [HINT, HuRI, IntAct; PMID 33961781, 25416956, 31515488, 32296183]; UBE2E1 [HINT, IntAct, Lit-BM-17, SPIKE; PMID 26752685, 32049508, 33961781, 19549727]; UBE2E2 [HINT, HuRI, IntAct; PMID 26752685, 33961781, 32296183]; UBE2E3 [HINT, HuRI, IntAct; PMID 26752685, 33961781, 32296183]

Intercellular roles and location: intracellular

Target: OTUB1
Identifier: Q96FW1
Protein name: Ubiquitin thioesterase OTUB1